Importin alpha
Signalling relations curated in SPIKE. Organism: Homo sapiens.

Family with members: KPNA3, KPNA1, KPNA4, KPNA5, KPNA6
Interacts with: BRCA1 [PMID 8955125]; XRCC5 [PMID 12867423]; XRCC6 [PMID 12867423]